# SAM regulon

Organism: Bacillus halodurans C-125
Source: RegPrecise 3
Regulator type: RNA regulatory element
Size: 10 genes in 5 operons
Method: comparative genomics reconstruction; positions are relative to the first gene's start codon

Regulated operons:
Operon metI-metC-metF-metH
  Element: TCTTATCCAGAGAGG... at -281 (score 94.9)
  metI (BH1627): Cystathionine gamma-synthase (EC 2.5.1.48)
  metC (BH1628): Cystathionine beta-lyase (EC 4.4.1.8)
  metF (BH1629): 5,10-methylenetetrahydrofolate reductase (EC 1.5.1.20) / Homolog of homocysteine-binding domain
  metH (BH1630): 5-methyltetrahydrofolate--homocysteine methyltransferase (EC 2.1.1.13)
Operon metK
  Element: ACTCTTATCCAGAGT... at -268 (score 76.7)
  metK (BH3300): S-adenosylmethionine synthetase (EC 2.5.1.6)
Operon metN-metP-metQ
  Element: ACTCTTATCATGAGA... at -331 (score 90.4)
  metN (BH3481): Methionine ABC transporter ATP-binding protein
  metP (BH3480): Methionine ABC transporter permease protein
  metQ (BH3479): Methionine ABC transporter substrate-binding protein
Operon hom
  Element: ACTTATCGAGAGAGG... at -209 (score 90)
  hom (BH1253): Homoserine dehydrogenase (EC 1.1.1.3)
Operon BH0835
  Element: TTTCTTATCCAGAGT... at -244 (score 106.5)
  BH0835: Uncharacterized protein

Biological process: Methionine biosynthesis
Effector: S-adenosylmethionine
Regulator family: RF00162
Regulog: SAM - Bacillales
